MNXR166994: reaction in the MetaNetX namespace

Reaction: H(+) (MNXM1) + ADP (MNXM40333) + 15-methylhexadecasphing-4-enine 1-phosphate (MNXM97055) = ATP (MNXM3) + 15-methylhexadecasphing-4-enine (MNXM57784)
Mass and charge balanced.

The same reaction in each source database:
- Rhea 34715: 15-methylhexadecasphing-4-enine + ATP = 15-methylhexadecasphing-4-enine 1-phosphate + ADP + H(+)
